Pathway figure: Major cholesterol metabolic pathways in brain
Paper: The acidic pathway of bile acid synthesis: Not just an alternative pathway. William M. Pandak, et al. Liver Res. ;3(2):88-98. PMC6996149, F4
Candidate Homo sapiens genes, from OCR of the figure and alias matching: BAS, CYP46A1, CH25H, CYP27A1, CYP7B1, HSD3B7

Caption: Cholesterol is synthesized de novo in brain. Cholesterol is not able to pass blood-brain barrier (BBB). The most predominant pathway of cholesterol excretion is by 24(S)-hydroxylation which is catalyzed by CYP46A1 expressed exclusively in the brain, particularly in neurons and some astrocyte. Cholesterol can also be converted to 26HC in the brain by CYP27A1 expressed in neurons, astrocytes and oligodendrocytes. However, most brain 26HC originates from the circulation. The import rate of 26HC from circulation to brain is reported to be 4–5 mg/24 h. 25-Hydroxylation can also be occurred in brain. 25HC and 26HC are 7α-hydroxylated by CYP7B1. Resulting 7α,25-diHC and 7α,26-diHC are converted to 3-oxo-Δ forms (C4–25-ol and C4–26-ol) and excreted out of brain. In AD, higher brain 26HC have been reported. A decreased brain 24HC and increased its’ level in plasma as well as cerebrospinal fluid are reported. Significance of oxysterols to the pathogenesis of AD and PD are not yet defined. However, increased 26HC in MS can be transported to the brain which possibly alters the levels and ratio of 26HC and 24HC. Abbreviations: BAs, bile acids; CH25H, cholesterol 25-hydroxylase; CYP7B1, oxysterol 7α-hydroxylase; CYP27A1, sterol 27-hydroxylase; CYP46A1, cholesterol 24(S)-hydroxylase; HSD3B7, 3β-hydroxy-Δ-C27-steroid oxidoreductase; 24HC, 24(S)-hydroxycholesterol; 25HC, 25-hydroxycholesterol; 26HC, (25R)-26-hydroxycholesterol. Abbreviations of other sterol and bile acid intermediates are shown in .
